Conversion of CAPR (14) to formycin A 5’-phospahte (18) in the formycin biosynthetic pathway and the intermediacy of CHPR (19) in pyrazofurin pathway
Identification of the C-Glycoside Synthases during Biosynthesis of the Pyrazole-C-Nucleosides Formycin and Pyrazofurin. Daan Ren, et al. Angew Chem Int Ed Engl. ;58(46):16512-16516. PMC6911263, S2

(A) Conversion of CAPR (14) to formycin A 5’-phospahte (18) in the formycin biosynthetic pathway and the intermediacy of CHPR (19) in pyrazofurin pathway. (B) Formation of hydrazino acetic acid (20) in the biosynthesis of s56-p1 (21).[] (C) Possible involvement of ForJ/K/L and PyfG/H/I in hydrazine assembly in formycin and pyrazofurin biosynthesis, respectively.
